Tetrahydrofolate interconversion in Acinetobacter baumannii (strain ACICU)

Class: One-carbon metabolism

Member: Serine hydroxymethyltransferase, gene glyA (ACICU_02507), UniProt B2HUY9, EC 2.1.2.1
  (6R)-5,10-methylene-5,6,7,8-tetrahydrofolate + glycine + H2O = (6S)-5,6,7,8-tetrahydrofolate + L-serine [RHEA:15481]
  Cofactors: pyridoxal 5'-phosphate
  Location: Cytoplasm
  Function: Catalyzes the reversible interconversion of serine and glycine with tetrahydrofolate (THF) serving as the one-carbon carrier. This reaction serves as the major source of one-carbon groups required for the biosynthesis of purines, thymidylate, methionine, and other important biomolecules. Also exhibits THF-independent aldolase activity toward beta-hydroxyamino acids, producing glycine and aldehydes, via a retro-aldol mechanism.
  Evidence for the pathway: by sequence model
